Pathway: protein glycosylation
Organism: Mus musculus (Mouse) (part 2 of 6)

Class: Protein modification

Member: Beta-1,4-galactosyltransferase 1, gene B4galt1, UniProt P15535, EC 2.4.1.-, 2.4.1.38, 2.4.1.22, 2.4.1.90, 2.4.1.275
  D-glucose + UDP-alpha-D-galactose => lactose + UDP + H(+) [RHEA:12404]
  an N-acetyl-beta-D-glucosaminyl derivative + UDP-alpha-D-galactose => a beta-D-galactosyl-(1->4)-N-acetyl-beta-D-glucosaminyl derivative + UDP + H(+) [RHEA:22932]
  N-acetyl-D-glucosamine + UDP-alpha-D-galactose => beta-D-galactosyl-(1->4)-N-acetyl-D-glucosamine + UDP + H(+) [RHEA:17745]
  a beta-D-GlcNAc-(1->3)-beta-D-Gal-(1->4)-beta-D-Glc-(1<->1)-Cer(d18:1(4E)) + UDP-alpha-D-galactose => a neolactoside nLc4Cer(d18:1(4E)) + UDP + H(+) [RHEA:31499]
  a beta-D-glucosylceramide + UDP-alpha-D-galactose => a beta-D-galactosyl-(1->4)-beta-D-glucosyl-(1<->1)-ceramide + UDP + H(+) [RHEA:62552]
  a neolactoside IV(3)-beta-GlcNAc-nLc4Cer + UDP-alpha-D-galactose => a neolactoside nLc6Cer + UDP + H(+) [RHEA:62548]
  an N(4)-{beta-D-GlcNAc-(1->2)-alpha-D-Man-(1->3)-[beta-D-GlcNAc-(1->4)]-[beta-D-Gal-(1->4)-beta-D-GlcNAc-(1->2)-alpha-D-Man-(1->6)]-beta-D-Man-(1->4)-beta-D-GlcNAc-(1->4)-[alpha-L-Fuc-(1->6)]-beta-D-GlcNAc}-L-asparaginyl-[protein] + UDP-alpha-D-galactose => an N(4)-{beta-D-Gal-(1->4)-beta-D-GlcNAc-(1->2)-alpha-D-Man-(1->3)-[beta-D-GlcNAc-(1->4)]-[beta-D-Gal-(1->4)-beta-D-GlcNAc-(1->2)-alpha-D-Man-(1->6)]-beta-D-Man-(1->4)-beta-D-GlcNAc-(1->4)-[alpha-L-Fuc-(1->6)]-beta-D-GlcNAc}-L-asparaginyl-[protein] + UDP + H(+) [RHEA:83935]
  an N(4)-{beta-D-GlcNAc-(1->2)-alpha-D-Man-(1->3)-[beta-D-Gal-(1->4)-beta-D-GlcNAc-(1->2)-alpha-D-Man-(1->6)]-beta-D-Man-(1->4)-beta-D-GlcNAc-(1->4)-[alpha-L-Fuc-(1->6)]-beta-D-GlcNAc}-L-asparaginyl-[protein] + UDP-alpha-D-galactose => an N(4)-{beta-D-Gal-(1->4)-beta-D-GlcNAc-(1->2)-alpha-D-Man-(1->3)-[beta-D-Gal-(1->4)-beta-D-GlcNAc-(1->2)-alpha-D-Man-(1->6)]-beta-D-Man-(1->4)-beta-D-GlcNAc-(1->4)-[alpha-L-Fuc-(1->6)]-beta-D-GlcNAc}-L-asparaginyl-[protein] + UDP + H(+) [RHEA:83939]
  an N(4)-{beta-D-GlcNAc-(1->2)-alpha-D-Man-(1->3)-[beta-D-GlcNAc-(1->4)]-[beta-D-GlcNAc-(1->2)-alpha-D-Man-(1->6)]-beta-D-Man-(1->4)-beta-D-GlcNAc-(1->4)-[alpha-L-Fuc-(1->6)]-beta-D-GlcNAc}-L-asparaginyl-[protein] + UDP-alpha-D-galactose => an N(4)-{beta-D-Gal-(1->4)-beta-D-GlcNAc-(1->2)-alpha-D-Man-(1->3)-[beta-D-GlcNAc-(1->4)]-[beta-D-GlcNAc-(1->2)-alpha-D-Man-(1->6)]-beta-D-Man-(1->4)-beta-D-GlcNAc-(1->4)-[alpha-L-Fuc-(1->6)]-beta-D-GlcNAc}-L-asparaginyl-[protein] + UDP + H(+) [RHEA:83955]
  an N(4)-{beta-D-GlcNAc-(1->2)-alpha-D-Man-(1->3)-[beta-D-GlcNAc-(1->2)-alpha-D-Man-(1->6)]-beta-D-Man-(1->4)-beta-D-GlcNAc-(1->4)-[alpha-L-Fuc-(1->6)]-beta-D-GlcNAc}-L-asparaginyl-[protein] + UDP-alpha-D-galactose => an N(4)-{beta-D-Gal-(1->4)-beta-D-GlcNAc-(1->2)-alpha-D-Man-(1->3)-[beta-D-GlcNAc-(1->2)-alpha-D-Man-(1->6)]-beta-D-Man-(1->4)-beta-D-GlcNAc-(1->4)-[alpha-L-Fuc-(1->6)]-beta-D-GlcNAc}-L-asparaginyl-[protein] + UDP + H(+) [RHEA:83959]
  an N(4)-{beta-D-GlcNAc-(1->2)-alpha-D-Man-(1->3)-[beta-D-GlcNAc-(1->2)-alpha-D-Man-(1->6)]-beta-D-Man-(1->4)-beta-D-GlcNAc-(1->4)-[alpha-L-Fuc-(1->6)]-beta-D-GlcNAc}-L-asparaginyl-[protein] + UDP-alpha-D-galactose => an N(4)-{beta-D-GlcNAc-(1->2)-alpha-D-Man-(1->3)-[beta-D-Gal-(1->4)-beta-D-GlcNAc-(1->2)-alpha-D-Man-(1->6)]-beta-D-Man-(1->4)-beta-D-GlcNAc-(1->4)-[alpha-L-Fuc-(1->6)]-beta-D-GlcNAc}-L-asparaginyl-[protein] + UDP + H(+) [RHEA:83963]
  N(4)-{beta-D-GlcNAc-(1->2)-alpha-D-Man-(1->3)-[beta-D-GlcNAc-(1->2)-alpha-D-Man-(1->6)]-beta-D-Man-(1->4)-beta-D-GlcNAc-(1->4)-beta-D-GlcNAc}-L-asparaginyl-[protein] + UDP-alpha-D-galactose => an N(4)-{beta-D-Gal-(1->4)-beta-D-GlcNAc-(1->2)-alpha-D-Man-(1->3)-[beta-D-GlcNAc-(1->2)-alpha-D-Man-(1->6)]-beta-D-Man-(1->4)-beta-D-GlcNAc-(1->4)-beta-D-GlcNAc}-L-asparaginyl-[protein] + UDP + H(+) [RHEA:83975]
  an N(4)-{beta-D-GlcNAc-(1->2)-alpha-D-Man-(1->3)-[alpha-Neu5Ac-(2->6)-beta-D-Gal-(1->4)-beta-D-GlcNAc-(1->2)-alpha-D-Man-(1->6)]-beta-D-Man-(1->4)-beta-D-GlcNAc-(1->4)-[alpha-L-Fuc-(1->6)]-beta-D-GlcNAc}-L-asparaginyl-[protein] + UDP-alpha-D-galactose => an N(4)-{beta-D-Gal-(1->4)-beta-D-GlcNAc-(1->2)-alpha-D-Man-(1->3)-[alpha-Neu5Ac-(2->6)-beta-D-Gal-(1->4)-beta-D-GlcNAc-(1->2)-alpha-D-Man-(1->6)]-beta-D-Man-(1->4)-beta-D-GlcNAc-(1->4)-[alpha-L-Fuc-(1->6)]-beta-D-GlcNAc}-L-asparaginyl-[protein] + UDP + H(+) [RHEA:85259]
  an N(4)-{beta-D-GlcNAc-(1->2)-alpha-D-Man-(1->3)-[alpha-Neu5Ac-(2->3)-beta-D-Gal-(1->4)-beta-D-GlcNAc-(1->2)-alpha-D-Man-(1->6)]-beta-D-Man-(1->4)-beta-D-GlcNAc-(1->4)-[alpha-L-Fuc-(1->6)]-beta-D-GlcNAc}-L-asparaginyl-[protein] + UDP-alpha-D-galactose => an N(4)-{beta-D-Gal-(1->4)-beta-D-GlcNAc-(1->2)-alpha-D-Man-(1->3)-[alpha-Neu5Ac-(2->3)-beta-D-Gal-(1->4)-beta-D-GlcNAc-(1->2)-alpha-D-Man-(1->6)]-beta-D-Man-(1->4)-beta-D-GlcNAc-(1->4)-[alpha-L-Fuc-(1->6)]-beta-D-GlcNAc}-L-asparaginyl-[protein] + UDP + H(+) [RHEA:85291]
  an N(4)-{alpha-Neu5Ac-(2->3)-beta-D-Gal-(1->4)-beta-D-GlcNAc-(1->2)-alpha-D-Man-(1->3)-[beta-D-GlcNAc-(1->2)-alpha-D-Man-(1->6)]-beta-D-Man-(1->4)-beta-D-GlcNAc-(1->4)-[alpha-L-Fuc-(1->6)]-beta-D-GlcNAc}-L-asparaginyl-[protein] + UDP-alpha-D-galactose => an N(4)-{alpha-Neu5Ac-(2->3)-beta-D-Gal-(1->4)-beta-D-GlcNAc-(1->2)-alpha-D-Man-(1->3)-[beta-D-Gal-(1->4)-beta-D-GlcNAc-(1->2)-alpha-D-Man-(1->6)]-beta-D-Man-(1->4)-beta-D-GlcNAc-(1->4)-[alpha-L-Fuc-(1->6)]-beta-D-GlcNAc}-L-asparaginyl-[protein] + UDP + H(+) [RHEA:85271]
  an N(4)-{beta-D-GlcNAc-(1->2)-alpha-D-Man-(1->3)-[beta-D-GlcNAc-(1->4)]-[alpha-Neu5Ac-(2->6)-beta-D-Gal-(1->4)-beta-D-GlcNAc-(1->2)-alpha-D-Man-(1->6)]-beta-D-Man-(1->4)-beta-D-GlcNAc-(1->4)-[alpha-L-Fuc-(1->6)]-beta-D-GlcNAc}-L-asparaginyl-[protein] + UDP-alpha-D-galactose => an N(4)-{beta-D-Gal-(1->4)-beta-D-GlcNAc-(1->2)-alpha-D-Man-(1->3)-[beta-D-GlcNAc-(1->4)]-[alpha-Neu5Ac-(2->6)-beta-D-Gal-(1->4)-beta-D-GlcNAc-(1->2)-alpha-D-Man-(1->6)]-beta-D-Man-(1->4)-beta-D-GlcNAc-(1->4)-[alpha-L-Fuc-(1->6)]-beta-D-GlcNAc}-L-asparaginyl-[protein] + UDP + H(+) [RHEA:85399]
  an N(4)-{beta-D-GlcNAc-(1->2)-alpha-D-Man-(1->3)-[beta-D-GlcNAc-(1->4)]-[alpha-Neu5Ac-(2->3)-beta-D-Gal-(1->4)-beta-D-GlcNAc-(1->2)-alpha-D-Man-(1->6)]-beta-D-Man-(1->4)-beta-D-GlcNAc-(1->4)-[alpha-L-Fuc-(1->6)]-beta-D-GlcNAc}-L-asparaginyl-[protein] + UDP-alpha-D-galactose => an N(4)-{beta-D-Gal-(1->4)-beta-D-GlcNAc-(1->2)-alpha-D-Man-(1->3)-[beta-D-GlcNAc-(1->4)]-[alpha-Neu5Ac-(2->3)-beta-D-Gal-(1->4)-beta-D-GlcNAc-(1->2)-alpha-D-Man-(1->6)]-beta-D-Man-(1->4)-beta-D-GlcNAc-(1->4)-[alpha-L-Fuc-(1->6)]-beta-D-GlcNAc}-L-asparaginyl-[protein] + UDP + H(+) [RHEA:85387]
  an N(4)-{alpha-Neu5Ac-(2->3)-beta-D-Gal-(1->4)-beta-D-GlcNAc-(1->2)-alpha-D-Man-(1->3)-[beta-D-GlcNAc-(1->4)]-[beta-D-GlcNAc-(1->2)-alpha-D-Man-(1->6)]-beta-D-Man-(1->4)-beta-D-GlcNAc-(1->4)-[alpha-L-Fuc-(1->6)]-beta-D-GlcNAc}-L-asparaginyl-[protein] + UDP-alpha-D-galactose => an N(4)-{alpha-Neu5Ac-(2->3)-beta-D-Gal-(1->4)-beta-D-GlcNAc-(1->2)-alpha-D-Man-(1->3)-[beta-D-GlcNAc-(1->4)]-[beta-D-Gal-(1->4)-beta-D-GlcNAc-(1->2)-alpha-D-Man-(1->6)]-beta-D-Man-(1->4)-beta-D-GlcNAc-(1->4)-[alpha-L-Fuc-(1->6)]-beta-D-GlcNAc}-L-asparaginyl-[protein] + UDP + H(+) [RHEA:85391]
  N(4)-{beta-D-GlcNAc-(1->2)-alpha-D-Man-(1->3)-[alpha-D-Man-(1->3)-[alpha-D-Man-(1->6)]-alpha-D-Man-(1->6)]-beta-D-Man-(1->4)-beta-D-GlcNAc-(1->4)-beta-D-GlcNAc}-L-asparaginyl-[protein] + UDP-alpha-D-galactose => N(4)-{beta-D-Gal-(1->4)-beta-D-GlcNAc-(1->2)-alpha-D-Man-(1->3)-[alpha-D-Man-(1->3)-[alpha-D-Man-(1->6)]-alpha-D-Man-(1->6)]-beta-D-Man-(1->4)-beta-D-GlcNAc-(1->4)-beta-D-GlcNAc}-L-asparaginyl-[protein] + UDP + H(+) [RHEA:84127]
  an N(4)-{beta-D-GlcNAc-(1->2)-alpha-D-Man-(1->3)-[beta-D-GlcNAc-(1->4)]-[alpha-Neu5Ac-(2->3)-beta-D-Gal-(1->4)-beta-D-GlcNAc-(1->2)-alpha-D-Man-(1->6)]-beta-D-Man-(1->4)-beta-D-GlcNAc-(1->4)-beta-D-GlcNAc}-L-asparaginyl-[protein] + UDP-alpha-D-galactose => an N(4)-{beta-D-Gal-(1->4)-beta-D-GlcNAc-(1->2)-alpha-D-Man-(1->3)-[beta-D-GlcNAc-(1->4)]-[alpha-Neu5Ac-(2->3)-beta-D-Gal-(1->4)-beta-D-GlcNAc-(1->2)-alpha-D-Man-(1->6)]-beta-D-Man-(1->4)-beta-D-GlcNAc-(1->4)-beta-D-GlcNAc}-L-asparaginyl-[protein] + UDP + H(+) [RHEA:85227]
  an N(4)-{beta-D-GlcNAc-(1->2)-alpha-D-Man-(1->3)-[beta-D-GlcNAc-(1->4)]-[alpha-Neu5Ac-(2->6)-beta-D-Gal-(1->4)-beta-D-GlcNAc-(1->2)-alpha-D-Man-(1->6)]-beta-D-Man-(1->4)-beta-D-GlcNAc-(1->4)-beta-D-GlcNAc}-L-asparaginyl-[protein] + UDP-alpha-D-galactose => an N(4)-{beta-D-Gal-(1->4)-beta-D-GlcNAc-(1->2)-alpha-D-Man-(1->3)-[beta-D-GlcNAc-(1->4)]-[alpha-Neu5Ac-(2->6)-beta-D-Gal-(1->4)-beta-D-GlcNAc-(1->2)-alpha-D-Man-(1->6)]-beta-D-Man-(1->4)-beta-D-GlcNAc-(1->4)-beta-D-GlcNAc}-L-asparaginyl-[protein] + UDP + H(+) [RHEA:85155]
  an N(4)-{alpha-Neu5Ac-(2->6)-beta-D-Gal-(1->4)-beta-D-GlcNAc-(1->2)-alpha-D-Man-(1->3)-[beta-D-GlcNAc-(1->4)]-[beta-D-GlcNAc-(1->2)-alpha-D-Man-(1->6)]-beta-D-Man-(1->4)-beta-D-GlcNAc-(1->4)-beta-D-GlcNAc}-L-asparaginyl-[protein] + UDP-alpha-D-galactose => an N(4)-{alpha-Neu5Ac-(2->6)-beta-D-Gal-(1->4)-beta-D-GlcNAc-(1->2)-alpha-D-Man-(1->3)-[beta-D-GlcNAc-(1->4)]-[beta-D-Gal-(1->4)-beta-D-GlcNAc-(1->2)-alpha-D-Man-(1->6)]-beta-D-Man-(1->4)-beta-D-GlcNAc-(1->4)-beta-D-GlcNAc}-L-asparaginyl-[protein] + UDP + H(+) [RHEA:85151]
  an N(4)-{beta-D-Gal-(1->4)-beta-D-GlcNAc-(1->2)-alpha-D-Man-(1->3)-[beta-D-GlcNAc-(1->4)]-[beta-D-GlcNAc-(1->2)-alpha-D-Man-(1->6)]-beta-D-Man-(1->4)-beta-D-GlcNAc-(1->4)-beta-D-GlcNAc}-L-asparaginyl-[protein] + UDP-alpha-D-galactose => an N(4)-{beta-D-Gal-(1->4)-beta-D-GlcNAc-(1->2)-alpha-D-Man-(1->3)-[beta-D-GlcNAc-(1->4)]-[beta-D-Gal-(1->4)-beta-D-GlcNAc-(1->2)-alpha-D-Man-(1->6)]-beta-D-Man-(1->4)-beta-D-GlcNAc-(1->4)-beta-D-GlcNAc}-L-asparaginyl-[protein] + UDP + H(+) [RHEA:85471]
  an N(4)-{alpha-Neu5Ac-(2->3)-beta-D-Gal-(1->4)-beta-D-GlcNAc-(1->2)-alpha-D-Man-(1->3)-[beta-D-GlcNAc-(1->4)]-[beta-D-GlcNAc-(1->2)-alpha-D-Man-(1->6)]-beta-D-Man-(1->4)-beta-D-GlcNAc-(1->4)-beta-D-GlcNAc}-L-asparaginyl-[protein] + UDP-alpha-D-galactose => an N(4)-{alpha-Neu5Ac-(2->3)-beta-D-Gal-(1->4)-beta-D-GlcNAc-(1->2)-alpha-D-Man-(1->3)-[beta-D-GlcNAc-(1->4)]-[beta-D-Gal-(1->4)-beta-D-GlcNAc-(1->2)-alpha-D-Man-(1->6)]-beta-D-Man-(1->4)-beta-D-GlcNAc-(1->4)-beta-D-GlcNAc}-L-asparaginyl-[protein] + UDP + H(+) [RHEA:85223]
  an N(4)-{beta-D-GlcNAc-(1->2)-alpha-D-Man-(1->3)-[alpha-D-Man-(1->6)]-beta-D-Man-(1->4)-beta-D-GlcNAc-(1->4)-beta-D-GlcNAc}-L-asparaginyl-[protein] + UDP-alpha-D-galactose => an N(4)-{beta-D-Gal-(1->4)-beta-D-GlcNAc-(1->2)-alpha-D-Man-(1->3)-[alpha-D-Man-(1->6)]-beta-D-Man-(1->4)-beta-D-GlcNAc-(1->4)-beta-D-GlcNAc}-L-asparaginyl-[protein] + UDP + H(+) [RHEA:84131]
  N(4)-{beta-D-GlcNAc-(1->2)-alpha-D-Man-(1->3)-[beta-D-GlcNAc-(1->2)-alpha-D-Man-(1->6)]-beta-D-Man-(1->4)-beta-D-GlcNAc-(1->4)-beta-D-GlcNAc}-L-asparaginyl-[protein] + UDP-alpha-D-galactose => an N(4)-{beta-D-GlcNAc-(1->2)-alpha-D-Man-(1->3)-[beta-D-Gal-(1->4)-beta-D-GlcNAc-(1->2)-alpha-D-Man-(1->6)]-beta-D-Man-(1->4)-beta-D-GlcNAc-(1->4)-beta-D-GlcNAc}-L-asparaginyl-[protein] + UDP + H(+) [RHEA:83979]
  an N(4)-{beta-D-GlcNAc-(1->2)-alpha-D-Man-(1->3)-[beta-D-Gal-(1->4)-beta-D-GlcNAc-(1->2)-alpha-D-Man-(1->6)]-beta-D-Man-(1->4)-beta-D-GlcNAc-(1->4)-beta-D-GlcNAc}-L-asparaginyl-[protein] + UDP-alpha-D-galactose => an N(4)-{beta-D-Gal-(1->4)-beta-D-GlcNAc-(1->2)-alpha-D-Man-(1->3)-[beta-D-Gal-(1->4)-beta-D-GlcNAc-(1->2)-alpha-D-Man-(1->6)]-beta-D-Man-(1->4)-beta-D-GlcNAc-(1->4)-beta-D-GlcNAc}-L-asparaginyl-[protein] + UDP + H(+) [RHEA:83983]
  Cofactors: Mn(2+)
  Location: Golgi apparatus, Golgi stack membrane; Single-pass type II membrane protein. [Isoform Long]: Golgi apparatus, Golgi stack membrane; Single-pass type II membrane protein. Cell membrane; Single-pass type II membrane protein. Cell surface. Cell projection, filopodium. [Isoform Short]: Golgi apparatus, Golgi stack membrane; Single-pass type II membrane protein. [Processed beta-1,4-galactosyltransferase 1]: Secreted
  Evidence for the pathway: by similarity
Member: Beta-1,4-galactosyltransferase 2, gene B4galt2, UniProt Q9Z2Y2, EC 2.4.1.-, 2.4.1.38, 2.4.1.22, 2.4.1.90
  D-glucose + UDP-alpha-D-galactose => lactose + UDP + H(+) [RHEA:12404]
  an N-acetyl-beta-D-glucosaminyl derivative + UDP-alpha-D-galactose => a beta-D-galactosyl-(1->4)-N-acetyl-beta-D-glucosaminyl derivative + UDP + H(+) [RHEA:22932]
  N-acetyl-D-glucosamine + UDP-alpha-D-galactose => beta-D-galactosyl-(1->4)-N-acetyl-D-glucosamine + UDP + H(+) [RHEA:17745]
  Cofactors: Mn(2+)
  Location: Golgi apparatus, Golgi stack membrane; Single-pass type II membrane protein
Member: Beta-1,4-galactosyltransferase 3, gene B4galt3, UniProt Q91YY2, EC 2.4.1.-, 2.4.1.38, 2.4.1.90, 2.4.1.275
  an N-acetyl-beta-D-glucosaminyl derivative + UDP-alpha-D-galactose => a beta-D-galactosyl-(1->4)-N-acetyl-beta-D-glucosaminyl derivative + UDP + H(+) [RHEA:22932]
  N-acetyl-D-glucosamine + UDP-alpha-D-galactose => beta-D-galactosyl-(1->4)-N-acetyl-D-glucosamine + UDP + H(+) [RHEA:17745]
  a beta-D-GlcNAc-(1->3)-beta-D-Gal-(1->4)-beta-D-Glc-(1<->1)-Cer(d18:1(4E)) + UDP-alpha-D-galactose => a neolactoside nLc4Cer(d18:1(4E)) + UDP + H(+) [RHEA:31499]
  a beta-D-glucosylceramide + UDP-alpha-D-galactose => a beta-D-galactosyl-(1->4)-beta-D-glucosyl-(1<->1)-ceramide + UDP + H(+) [RHEA:62552]
  a neolactoside IV(3)-beta-GlcNAc-nLc4Cer + UDP-alpha-D-galactose => a neolactoside nLc6Cer + UDP + H(+) [RHEA:62548]
  Cofactors: Mn(2+)
  Location: Golgi apparatus, Golgi stack membrane; Single-pass type II membrane protein
  Evidence for the pathway: by similarity
Member: Beta-1,4-galactosyltransferase 4, gene B4galt4, UniProt Q9JJ04, EC 2.4.1.-, 2.4.1.275, 2.4.1.90
  N-acetyl-D-glucosamine + UDP-alpha-D-galactose => beta-D-galactosyl-(1->4)-N-acetyl-D-glucosamine + UDP + H(+) [RHEA:17745]
  a beta-D-GlcNAc-(1->3)-beta-D-Gal-(1->4)-beta-D-Glc-(1<->1)-Cer(d18:1(4E)) + UDP-alpha-D-galactose => a neolactoside nLc4Cer(d18:1(4E)) + UDP + H(+) [RHEA:31499]
  3-O-{beta-D-galactosyl-(1->3)-[6-O-sulfo-N-acetyl-beta-D-glucosaminyl-(1->6)]-N-acetyl-alpha-D-galactosaminyl}-L-seryl-[protein] + UDP-alpha-D-galactose => 3-O-{beta-D-galactosyl-(1->3)-[beta-D-galactosyl-(1->4)-6-O-sulfo-N-acetyl-beta-D-glucosaminyl-(1->6)]-N-acetyl-alpha-D-galactosaminyl}-L-seryl-[protein] + UDP + H(+) [RHEA:67948]
  3-O-{beta-D-galactosyl-(1->3)-[6-O-sulfo-N-acetyl-beta-D-glucosaminyl-(1->6)]-N-acetyl-alpha-D-galactosaminyl}-L-threonyl-[protein] + UDP-alpha-D-galactose => 3-O-{beta-D-galactosyl-(1->3)-[beta-D-galactosyl-(1->4)-6-O-sulfo-N-acetyl-beta-D-glucosaminyl-(1->6)]-N-acetyl-alpha-D-galactosaminyl}-L-threonyl-[protein] + UDP + H(+) [RHEA:67872]
  an N(4)-{6-O-sulfo-beta-D-GlcNAc-(1->2)-alpha-D-Man-(1->3)-[beta-D-GlcNAc-(1->2)-alpha-D-Man-(1->6)]-beta-D-Man-(1->4)-beta-D-GlcNAc-(1->4)-beta-D-GlcNAc}-L--asparaginyl-[protein] + 2 UDP-alpha-D-galactose => an N(4)-{beta-D-Gal-(1->4)-6-O-sulfo-beta-D-GlcNAc-(1->2)-alpha-D-Man-(1->3)-[beta-D-Gal-(1->4)-beta-D-GlcNAc-(1->2)-alpha-D-Man-(1->6)]-beta-D-Man-(1->4)-beta-D-GlcNAc-(1->4)-beta-D-GlcNAc}-L-asparaginyl-[protein] + 2 UDP + 2 H(+) [RHEA:84279]
  Cofactors: Mn(2+)
  Location: Golgi apparatus membrane; Single-pass type II membrane protein. Secreted
  Evidence for the pathway: by similarity
Member: Beta-1,4-galactosyltransferase 5, gene B4galt5, UniProt Q9JMK0, EC 2.4.1.-, 2.4.1.274
  a beta-D-glucosyl-(1<->1')-N-acylsphing-4-enine + UDP-alpha-D-galactose => a beta-D-Gal-(1->4)-beta-D-Glc-(1<->1)-Cer(d18:1(4E)) + UDP + H(+) [RHEA:31495] PMID:20574042, PMID:21057870, PMID:23882130, PMID:30114188
  Cofactors: Mn(2+)
  Location: Golgi apparatus, Golgi stack membrane; Single-pass type II membrane protein. Golgi apparatus
Member: Beta-1,4-galactosyltransferase 6, gene B4galt6, UniProt Q9WVK5, EC 2.4.1.-, 2.4.1.274
  a beta-D-glucosyl-(1<->1')-N-acylsphing-4-enine + UDP-alpha-D-galactose => a beta-D-Gal-(1->4)-beta-D-Glc-(1<->1)-Cer(d18:1(4E)) + UDP + H(+) [RHEA:31495] PMID:23882130, PMID:30114188
  Cofactors: Mn(2+), Mg(2+), Ca(2+)
  Regulation: Inhibited by EDTA.
  Location: Golgi apparatus, Golgi stack membrane; Single-pass type II membrane protein
Member: Beta-1,4-galactosyltransferase 7, gene B4galt7, UniProt Q8R087, EC 2.4.1.-, 2.4.1.133
  3-O-(beta-D-xylosyl)-L-seryl-[protein] + UDP-alpha-D-galactose = 3-O-(beta-D-galactosyl-(1->4)-beta-D-xylosyl)-L-seryl-[protein] + UDP + H(+) [RHEA:15297]
  Cofactors: Mn(2+)
  Location: Golgi apparatus, Golgi stack membrane; Single-pass type II membrane protein
Member: Beta-1,4-glucuronyltransferase 1, gene B4gat1, UniProt Q8BWP8, EC 2.4.1.-
  3-O-[beta-D-Xyl-(1->4)-Rib-ol-P-Rib-ol-P-3-beta-D-GalNAc-(1->3)-beta-D-GlcNAc-(1->4)-(O-6-P-alpha-D-Man)]-Thr-[protein] + UDP-alpha-D-glucuronate = 3-O-[beta-D-GlcA-(1->3)-beta-D-Xyl-(1->4)-Rib-ol-P-Rib-ol-P-3-beta-D-GalNAc-(1->3)-beta-D-GlcNAc-(1->4)-(O-6-P-alpha-D-Man)]-Thr-[protein] + UDP + H(+) [RHEA:46860] PMID:23217742, PMID:25279699
  Cofactors: Mn(2+)
  Location: Golgi apparatus membrane; Single-pass type II membrane protein
  Evidence for the pathway: experimental (PMID:25279699)
Member: Glycoprotein-N-acetylgalactosamine 3-beta-galactosyltransferase 1, gene C1galt1, UniProt Q9JJ06, EC 2.4.1.122
  an N-acetyl-alpha-D-galactosaminyl derivative + UDP-alpha-D-galactose = a beta-D-galactosyl-(1->3)-N-acetyl-alpha-D-galactosaminyl derivative + UDP + H(+) [RHEA:15621]
  a 3-O-[N-acetyl-alpha-D-galactosaminyl]-L-threonyl-[protein] + UDP-alpha-D-galactose => a 3-O-[beta-D-galactosyl-(1->3)-N-acetyl-alpha-D-galactosaminyl]-L-threonyl-[protein] + UDP + H(+) [RHEA:56196]
  a 3-O-[N-acetyl-alpha-D-galactosaminyl]-L-seryl-[protein] + UDP-alpha-D-galactose => a 3-O-[beta-D-galactosyl-(1->3)-N-acetyl-alpha-D-galactosaminyl]-L-seryl-[protein] + UDP + H(+) [RHEA:56200]
  Cofactors: Mn(2+)
  Location: Membrane; Single-pass type II membrane protein
  Function: Glycosyltransferase that generates the core 1 O-glycan Gal-beta1-3GalNAc-alpha1-Ser/Thr (T antigen), which is a precursor for many extended O-glycans in glycoproteins. Plays a central role in many processes, such as angiogenesis, thrombopoiesis and kidney homeostasis development.
  Evidence for the pathway: by similarity
Member: D-ribitol-5-phosphate cytidylyltransferase, gene Crppa, UniProt Q5RJG7, EC 2.7.7.40
  D-ribitol 5-phosphate + CTP + H(+) = CDP-L-ribitol + diphosphate [RHEA:12456]
  D-ribose 5-phosphate + CTP + H(+) = CDP-D-ribose + diphosphate [RHEA:53872]
  D-ribulose 5-phosphate + CTP + H(+) = CDP-D-ribulose + diphosphate [RHEA:53612]
  Location: Cytoplasm, cytosol
  Evidence for the pathway: by similarity
Member: Dolichyl-diphosphooligosaccharide--protein glycosyltransferase subunit DAD1, gene Dad1, UniProt P61804
  Location: Endoplasmic reticulum membrane; Multi-pass membrane protein
  Function: Subunit of the oligosaccharyl transferase (OST) complex that catalyzes the initial transfer of a defined glycan (Glc(3)Man(9)GlcNAc(2) in eukaryotes) from the lipid carrier dolichol-pyrophosphate to an asparagine residue within an Asn-Xaa-Ser/Thr consensus motif in nascent polypeptide chains, the first step in protein N-glycosylation (By similarity). N-glycosylation occurs cotranslationally and the complex associates with the Sec61 complex at the channel-forming translocon complex that mediates protein translocation across the endoplasmic reticulum (ER). All subunits are required for a maximal enzyme activity.
  Evidence for the pathway: by similarity
Member: Dolichyl-diphosphooligosaccharide--protein glycosyltransferase 48 kDa subunit, gene Ddost, UniProt O54734
  Location: Endoplasmic reticulum membrane; Single-pass type I membrane protein
  Function: Subunit of the oligosaccharyl transferase (OST) complex that catalyzes the initial transfer of a defined glycan (Glc(3)Man(9)GlcNAc(2) in eukaryotes) from the lipid carrier dolichol-pyrophosphate to an asparagine residue within an Asn-Xaa-Ser/Thr consensus motif in nascent polypeptide chains, the first step in protein N-glycosylation (By similarity). N-glycosylation occurs cotranslationally and the complex associates with the Sec61 complex at the channel-forming translocon complex that mediates protein translocation across the endoplasmic reticulum (ER). All subunits are required for a maximal enzyme activity (By similarity). Required for the assembly of both SST3A- and SS3B-containing OST complexes (By similarity).
  Evidence for the pathway: by similarity
Member: Dehydrodolichyl diphosphate synthase complex subunit Dhdds, gene Dhdds, UniProt Q99KU1, EC 2.5.1.87
  n isopentenyl diphosphate + (2E,6E)-farnesyl diphosphate = a di-trans,poly-cis-polyprenyl diphosphate + n diphosphate [RHEA:53008]
  Cofactors: Mg(2+)
  Location: Endoplasmic reticulum membrane; Peripheral membrane protein
  Function: With NUS1, forms the dehydrodolichyl diphosphate synthase (DDS) complex, an essential component of the dolichol monophosphate (Dol-P) biosynthetic machinery. Both subunits contribute to enzymatic activity, i.e. condensation of multiple copies of isopentenyl pyrophosphate (IPP) to farnesyl pyrophosphate (FPP) to produce dehydrodolichyl diphosphate (Dedol-PP), a precursor of dolichol phosphate which is utilized as a sugar carrier in protein glycosylation in the endoplasmic reticulum (ER). Synthesizes long-chain polyprenols, mostly of C95 and C100 chain length. Regulates the glycosylation and stability of nascent NPC2, thereby promoting trafficking of LDL-derived cholesterol.
  Evidence for the pathway: by similarity
Member: Polyprenol dehydrogenase, gene Dhrsx, UniProt Q8VBZ0, EC 1.1.1.441
  a di-trans,poly-cis-polyprenol + NAD(+) => a di-trans,poly-cis-polyprenal + NADH + H(+) [RHEA:80719]
  a di-trans,poly-cis-polyprenol + NADP(+) => a di-trans,poly-cis-polyprenal + NADPH + H(+) [RHEA:80723]
  a di-trans,poly-cis-dolichal + NADPH + H(+) => a di-trans,poly-cis-dolichol + NADP(+) [RHEA:80731]
  a di-trans,poly-cis-dolichal + NADH + H(+) => a di-trans,poly-cis-dolichol + NAD(+) [RHEA:80735]
  Location: Lipid droplet. Secreted
  Evidence for the pathway: by similarity
Member: Dolichol kinase, gene Dolk, UniProt Q8R2Y3, EC 2.7.1.108
  a di-trans,poly-cis-dolichol + CTP => a di-trans,poly-cis-dolichyl phosphate + CDP + H(+) [RHEA:13133]
  Location: Endoplasmic reticulum membrane; Multi-pass membrane protein
  Evidence for the pathway: by similarity
Member: Dolichyldiphosphatase 1, gene Dolpp1, UniProt Q9JMF7, EC 3.6.1.43
  a di-trans,poly-cis-dolichyl diphosphate + H2O = a di-trans,poly-cis-dolichyl phosphate + phosphate + H(+) [RHEA:14385] PMID:12198133
  Location: Endoplasmic reticulum membrane; Multi-pass membrane protein
  Function: Required for efficient N-glycosylation. Necessary for maintaining optimal levels of dolichol-linked oligosaccharides. Hydrolyzes dolichyl pyrophosphate at a very high rate and dolichyl monophosphate at a much lower rate. Does not act on phosphatidate.
Member: UDP-N-acetylglucosamine--dolichyl-phosphate N-acetylglucosaminephosphotransferase, gene Dpagt1, UniProt P42867, EC 2.7.8.15
  a di-trans,poly-cis-dolichyl phosphate + UDP-N-acetyl-alpha-D-glucosamine => an N-acetyl-alpha-D-glucosaminyl-diphospho-di-trans,poly-cis-dolichol + UMP [RHEA:13289]
  Cofactors: Mg(2+)
  Regulation: Inhibited by natural nucleoside antibiotic tunicamycin, which acts as a structural analog and competitor of UDP-GlcNAc.
  Location: Endoplasmic reticulum membrane; Multi-pass membrane protein
  Function: UDP-N-acetylglucosamine--dolichyl-phosphate N-acetylglucosaminephosphotransferase that operates in the biosynthetic pathway of dolichol-linked oligosaccharides, the glycan precursors employed in protein asparagine (N)-glycosylation. The assembly of dolichol-linked oligosaccharides begins on the cytosolic side of the endoplasmic reticulum membrane and finishes in its lumen. The sequential addition of sugars to dolichol pyrophosphate produces dolichol-linked oligosaccharides containing fourteen sugars, including two GlcNAcs, nine mannoses and three glucoses. Once assembled, the oligosaccharide is transferred from the lipid to nascent proteins by oligosaccharyltransferases. Catalyzes the initial step of dolichol-linked oligosaccharide biosynthesis, transferring GlcNAc-1-P from cytosolic UDP-GlcNAc onto the carrier lipid dolichyl phosphate (P-dolichol), yielding GlcNAc-P-P-dolichol embedded in the cytoplasmic leaflet of the endoplasmic reticulum membrane.
  Evidence for the pathway: by similarity
Member: Dolichol-phosphate mannosyltransferase subunit 1, gene Dpm1, UniProt O70152, EC 2.4.1.83
  a di-trans,poly-cis-dolichyl phosphate + GDP-alpha-D-mannose = a di-trans,poly-cis-dolichyl beta-D-mannosyl phosphate + GDP [RHEA:21184] PMID:9535917
  Cofactors: Mg(2+), Mn(2+), Ca(2+)
  Location: Endoplasmic reticulum
  Evidence for the pathway: experimental (PMID:9535917)
Member: Dolichol phosphate-mannose biosynthesis regulatory protein, gene Dpm2, UniProt Q9Z324
  Location: Endoplasmic reticulum membrane; Multi-pass membrane protein
  Function: Regulates the biosynthesis of dolichol phosphate-mannose. Regulatory subunit of the dolichol-phosphate mannose (DPM) synthase complex; essential for the ER localization and stable expression of DPM1. Part of the glycosylphosphatidylinositol-N-acetylglucosaminyltransferase (GPI-GnT) complex that catalyzes the transfer of N-acetylglucosamine from UDP-N-acetylglucosamine to phosphatidylinositol and participates in the first step of GPI biosynthesis. May act by regulating the GPI-GNT complex.
  Evidence for the pathway: by similarity
Member: Dolichol-phosphate mannosyltransferase subunit 3, gene Dpm3, UniProt Q9D1Q4
  Location: Endoplasmic reticulum membrane; Multi-pass membrane protein
  Function: Stabilizer subunit of the dolichol-phosphate mannose (DPM) synthase complex; tethers catalytic subunit DPM1 to the endoplasmic reticulum.
Member: Protein C-mannosyl-transferase DPY19L1, gene Dpy19l1, UniProt A6X919, EC 2.4.1.-
  L-tryptophyl-[protein] + a di-trans,poly-cis-dolichyl beta-D-mannosyl phosphate => 2-C-(alpha-D-mannosyl)-L-tryptophyl-[protein] + a di-trans,poly-cis-dolichyl phosphate + H(+) [RHEA:77219] PMID:28202721
  Location: Endoplasmic reticulum membrane; Multi-pass membrane protein
  Evidence for the pathway: experimental (PMID:28202721)
Member: Protein C-mannosyl-transferase DPY19L3, gene Dpy19l3, UniProt Q71B07, EC 2.4.1.-
  L-tryptophyl-[protein] + a di-trans,poly-cis-dolichyl beta-D-mannosyl phosphate => 2-C-(alpha-D-mannosyl)-L-tryptophyl-[protein] + a di-trans,poly-cis-dolichyl phosphate + H(+) [RHEA:77219] PMID:28202721
  Location: Endoplasmic reticulum membrane; Multi-pass membrane protein
  Evidence for the pathway: experimental (PMID:28202721)
Member: ER degradation-enhancing alpha-mannosidase-like protein 3, gene Edem3, UniProt Q2HXL6, EC 3.2.1.113
  N(4)-(alpha-D-Man-(1->2)-alpha-D-Man-(1->2)-alpha-D-Man-(1->3)-[alpha-D-Man-(1->2)-alpha-D-Man-(1->3)-[alpha-D-Man-(1->2)-alpha-D-Man-(1->6)]-alpha-D-Man-(1->6)]-beta-D-Man-(1->4)-beta-D-GlcNAc-(1->4)-beta-D-GlcNAc)-L-asparaginyl-[protein] (N-glucan mannose isomer 9A1,2,3B1,2,3) + 4 H2O = N(4)-(alpha-D-Man-(1->3)-[alpha-D-Man-(1->3)-[alpha-D-Man-(1->6)]-alpha-D-Man-(1->6)]-beta-D-Man-(1->4)-beta-D-GlcNAc-(1->4)-beta-D-GlcNAc)-L-asparaginyl-[protein] (N-glucan mannose isomer 5A1,2) + 4 beta-D-mannose [RHEA:56008]
  N(4)-(alpha-D-Man-(1->2)-alpha-D-Man-(1->2)-alpha-D-Man-(1->3)-[alpha-D-Man-(1->3)-[alpha-D-Man-(1->2)-alpha-D-Man-(1->6)]-alpha-D-Man-(1->6)]-beta-D-Man-(1->4)-beta-D-GlcNAc-(1->4)-beta-D-GlcNAc)-L-asparaginyl-[protein] (N-glucan mannose isomer 8A1,2,3B1,3) + 3 H2O = N(4)-(alpha-D-Man-(1->3)-[alpha-D-Man-(1->3)-[alpha-D-Man-(1->6)]-alpha-D-Man-(1->6)]-beta-D-Man-(1->4)-beta-D-GlcNAc-(1->4)-beta-D-GlcNAc)-L-asparaginyl-[protein] (N-glucan mannose isomer 5A1,2) + 3 beta-D-mannose [RHEA:56028]
  Cofactors: Ca(2+)
  Location: Endoplasmic reticulum lumen
  Evidence for the pathway: by similarity
Member: Ectonucleoside triphosphate diphosphohydrolase 5, gene Entpd5, UniProt Q9WUZ9, EC 3.6.1.6
  a ribonucleoside 5'-diphosphate + H2O => a ribonucleoside 5'-phosphate + phosphate + H(+) [RHEA:36799] PMID:10369669, PMID:21074248
  GDP + H2O => GMP + phosphate + H(+) [RHEA:22156] PMID:21074248
  UDP + H2O => UMP + phosphate + H(+) [RHEA:64876] PMID:10369669, PMID:21074248
  IDP + H2O => IMP + phosphate + H(+) [RHEA:35207]
  CDP + H2O => CMP + phosphate + H(+) [RHEA:64880]
  ADP + H2O => AMP + phosphate + H(+) [RHEA:61436]
  Cofactors: Ca(2+), Mg(2+)
  Location: Endoplasmic reticulum. Secreted
  Function: Hydrolyzes nucleoside diphosphates with a preference for GDP, IDP and UDP compared to ADP and CDP (PubMed:10369669, PubMed:21074248). In the lumen of the endoplasmic reticulum, hydrolyzes UDP that acts as an end-product feedback inhibitor of the UDP-Glc:glycoprotein glucosyltransferases. UMP can be transported back by an UDP-sugar antiporter to the cytosol where it is consumed to regenerate UDP-glucose (PubMed:21074248). Therefore, it positively regulates protein reglucosylation by clearing UDP from the ER lumen and by promoting the regeneration of UDP-glucose (PubMed:21074248). Protein reglucosylation is essential to proper glycoprotein folding and quality control in the ER (PubMed:21074248).
  Evidence for the pathway: curator inference (PMID:21074248)
Member: Exostosin-1, gene Ext1, UniProt P97464, EC 2.4.1.225
  3-O-{alpha-D-GlcNAc-[(1->4)-beta-D-GlcA-(1->4)-alpha-D-GlcNAc](n)-(1->4)-beta-D-GlcA-(1->3)-beta-D-Gal-(1->3)-beta-D-Gal-(1->4)-beta-D-Xyl}-L-seryl-[protein] + UDP-alpha-D-glucuronate => 3-O-{[(1->4)-beta-D-GlcA-(1->4)-alpha-D-GlcNAc](n+1)-(1->4)-beta-D-GlcA-(1->3)-beta-D-Gal-(1->3)-beta-D-Gal-(1->4)-beta-D-Xyl}-L-seryl-[protein] + UDP + H(+) [RHEA:20908]
  Location: Golgi apparatus membrane; Single-pass type II membrane protein. Golgi apparatus, cis-Golgi network membrane; Single-pass type II membrane protein. Endoplasmic reticulum membrane; Single-pass type II membrane protein
  Function: Glycosyltransferase forming with EXT2 the heterodimeric heparan sulfate polymerase which catalyzes the elongation of the heparan sulfate glycan backbone. Glycan backbone extension consists in the alternating transfer of (1->4)-beta-D-GlcA and (1->4)-alpha-D-GlcNAc residues from their respective UDP-sugar donors. Both EXT1 and EXT2 are required for the full activity of the polymerase since EXT1 bears the N-acetylglucosaminyl-proteoglycan 4-beta-glucuronosyltransferase activity within the complex while EXT2 carries the glucuronosyl-N-acetylglucosaminyl-proteoglycan 4-alpha-N-acetylglucosaminyltransferase activity. Heparan sulfate proteoglycans are ubiquitous components of the extracellular matrix and play an important role in tissue homeostasis and signaling.
  Evidence for the pathway: by similarity
Member: Exostosin-2, gene Ext2, UniProt P70428, EC 2.4.1.224
  3-O-{[(1->4)-beta-D-GlcA-(1->4)-alpha-D-GlcNAc](n)-(1->4)-beta-D-GlcA-(1->3)-beta-D-Gal-(1->3)-beta-D-Gal-(1->4)-beta-D-Xyl}-L-seryl-[protein] + UDP-N-acetyl-alpha-D-glucosamine => 3-O-{alpha-D-GlcNAc-[(1->4)-beta-D-GlcA-(1->4)-alpha-D-GlcNAc](n)-(1->4)-beta-D-GlcA-(1->3)-beta-D-Gal-(1->3)-beta-D-Gal-(1->4)-beta-D-Xyl}-L-seryl-[protein] + UDP + H(+) [RHEA:16213] PMID:10639137
  Cofactors: Mn(2+)
  Location: Golgi apparatus membrane; Single-pass type II membrane protein. Golgi apparatus, cis-Golgi network membrane; Single-pass type II membrane protein. Endoplasmic reticulum membrane; Single-pass type II membrane protein. Secreted
  Evidence for the pathway: experimental (PMID:10639137)
Member: Exostosin-like 1, gene Extl1, UniProt Q9JKV7, EC 2.4.1.224
  3-O-{[(1->4)-beta-D-GlcA-(1->4)-alpha-D-GlcNAc](n)-(1->4)-beta-D-GlcA-(1->3)-beta-D-Gal-(1->3)-beta-D-Gal-(1->4)-beta-D-Xyl}-L-seryl-[protein] + UDP-N-acetyl-alpha-D-glucosamine = 3-O-{alpha-D-GlcNAc-[(1->4)-beta-D-GlcA-(1->4)-alpha-D-GlcNAc](n)-(1->4)-beta-D-GlcA-(1->3)-beta-D-Gal-(1->3)-beta-D-Gal-(1->4)-beta-D-Xyl}-L-seryl-[protein] + UDP + H(+) [RHEA:16213]
  Location: Endoplasmic reticulum membrane; Single-pass type II membrane protein
  Evidence for the pathway: by similarity
Member: Ribitol 5-phosphate transferase FKRP, gene Fkrp, UniProt Q8CG64, EC 2.7.8.-, 2.4.2.-
  3-O-[Rib-ol-P-3-beta-D-GalNAc-(1->3)-beta-D-GlcNAc-(1->4)-(O-6-P-alpha-D-Man)]-Thr-[protein] + CDP-L-ribitol => 3-O-[Rib-ol-P-Rib-ol-P-3-beta-D-GalNAc-(1->3)-beta-D-GlcNAc-(1->4)-(O-6-P-alpha-D-Man)]-Thr-[protein] + CMP + H(+) [RHEA:39867] PMID:26923585
  Location: Golgi apparatus membrane; Single-pass type II membrane protein. Secreted. Cell membrane, sarcolemma. Rough endoplasmic reticulum. Cytoplasm
  Function: Catalyzes the transfer of CDP-ribitol to ribitol 5-phosphate previously attached by FKTN/fukutin of to the phosphorylated O-mannosyl trisaccharide (N-acetylgalactosamine-beta-3-N-acetylglucosamine-beta-4-(phosphate-6-)mannose), a carbohydrate structure present in alpha-dystroglycan (DAG1) (PubMed:26923585). This constitutes the second step in the formation of the ribose 5-phosphate tandem repeat which links the phosphorylated O-mannosyl trisaccharide to the ligand binding moiety composed of repeats of 3-xylosyl-alpha-1,3-glucuronic acid-beta-1 (PubMed:26923585).
  Evidence for the pathway: experimental (PMID:26923585)
Member: Ribitol-5-phosphate transferase FKTN, gene Fktn, UniProt Q8R507, EC 2.7.8.-
  3-O-[beta-D-GalNAc-(1->3)-beta-D-GlcNAc-(1->4)-(O-6-P-alpha-D-Man)]-Thr-[protein] + CDP-L-ribitol => 3-O-[Rib-ol-P-3-beta-D-GalNAc-(1->3)-beta-D-GlcNAc-(1->4)-(O-6-P-alpha-D-Man)]-Thr-[protein] + CMP + H(+) [RHEA:36551]
  Location: Golgi apparatus membrane; Single-pass type II membrane protein. Cytoplasm. Nucleus. Endoplasmic reticulum
  Evidence for the pathway: experimental (PMID:19017726)
Member: Galactoside alpha-(1,2)-fucosyltransferase 1, gene Fut1, UniProt O09160, EC 2.4.1.69, 2.4.1.344
  a beta-D-galactosyl-(1->4)-N-acetyl-beta-D-glucosaminyl derivative + GDP-beta-L-fucose = an alpha-L-Fuc-(1->2)-beta-D-Gal-(1->4)-beta-D-GlcNAc derivative + GDP + H(+) [RHEA:50668]
  a ganglioside GA1 + GDP-beta-L-fucose => a ganglioside Fuc-GA1 + GDP + H(+) [RHEA:48320] PMID:11368156, PMID:14967068
  a beta-D-Gal-(1->3)-beta-D-GlcNAc-(1->3)-beta-D-Gal-(1->4)-beta-D-Glc-(1<->1')-Cer(d18:1(4E)) + GDP-beta-L-fucose => alpha-L-fucosyl-(1->2)- beta-D-galactosyl-(1->3)-N-acetyl-beta-D-glucosaminyl-(1->3)-beta-D-galactosyl-(1->4)-beta-D-glucosyl-(1<->1')-N-acylsphing-4-enine + GDP + H(+) [RHEA:32175] PMID:14967068
  a neolactoside nLc4Cer(d18:1(4E)) + GDP-beta-L-fucose => a neolactoside IV(2)-alpha-Fuc-nLc4Cer(d18:1(4E)) + GDP + H(+) [RHEA:48304] PMID:14967068
  a ganglioside GM1 + GDP-beta-L-fucose => a ganglioside Fuc-GM1 + GDP + H(+) [RHEA:48292]
  beta-D-galactosyl-(1->3)-N-acetyl-D-galactosamine + GDP-beta-L-fucose => alpha-L-fucosyl-(1->2)-beta-D-galactosyl-(1->3)-N-acetyl-D-galactosamine + GDP + H(+) [RHEA:62964]
  Location: Golgi apparatus, Golgi stack membrane; Single-pass type II membrane protein
  Function: Catalyzes the transfer of L-fucose, from a guanosine diphosphate-beta-L-fucose, to the terminal galactose residue of glycoconjugates through an alpha(1,2) linkage leading to H antigen synthesis that is an intermediate substrate in the synthesis of ABO blood group antigens (PubMed:11368156, PubMed:14967068, PubMed:16884711). H antigen is essential for maturation of the glomerular layer of the main olfactory bulb, in cell migration and early cell-cell contacts during tumor associated angiogenesis (PubMed:16884711). Preferentially fucosylates soluble lactose and to a lesser extent, fucosylates glycolipids gangliosides GA1 and GM1a (PubMed:11368156, PubMed:14967068).
  Evidence for the pathway: by similarity
Member: Galactoside alpha-(1,2)-fucosyltransferase 2, gene Fut2, UniProt Q9JL27, EC 2.4.1.69, 2.4.1.344
  a beta-D-galactosyl-(1->3)-N-acetyl-beta-D-glucosaminyl derivative + GDP-beta-L-fucose => an alpha-L-Fuc-(1->2)-beta-D-Gal-(1->3)-beta-D-GlcNAc derivative + GDP + H(+) [RHEA:50664] PMID:11323419
  a beta-D-galactosyl-(1->4)-N-acetyl-beta-D-glucosaminyl derivative + GDP-beta-L-fucose => an alpha-L-Fuc-(1->2)-beta-D-Gal-(1->4)-beta-D-GlcNAc derivative + GDP + H(+) [RHEA:50668] PMID:11323419
  a neolactoside nLc4Cer + GDP-beta-L-fucose => a neolactoside IV(2)-alpha-Fuc-nLc4Cer + GDP + H(+) [RHEA:48800] PMID:11368156, PMID:14967068
  a neolactoside nLc4Cer(d18:1(4E)) + GDP-beta-L-fucose => a neolactoside IV(2)-alpha-Fuc-nLc4Cer(d18:1(4E)) + GDP + H(+) [RHEA:48304] PMID:11368156, PMID:14967068
  a ganglioside GM1 + GDP-beta-L-fucose => a ganglioside Fuc-GM1 + GDP + H(+) [RHEA:48292] PMID:11368156, PMID:14967068
  a ganglioside GA1 + GDP-beta-L-fucose => a ganglioside Fuc-GA1 + GDP + H(+) [RHEA:48320] PMID:11018479, PMID:11368156, PMID:14967068
  Lc4Cer + GDP-beta-L-fucose => alpha-L-fucosyl-(1->2)-beta-D-galactosyl-(1->3)-N-acetyl-beta-D-glucosaminyl-(1->3)-beta-D-galactosyl-(1->4)-beta-D-glucosyl-(1<->1')-ceramide + GDP + H(+) [RHEA:48792] PMID:11368156, PMID:14967068
  a beta-D-Gal-(1->3)-beta-D-GlcNAc-(1->3)-beta-D-Gal-(1->4)-beta-D-Glc-(1<->1')-Cer(d18:1(4E)) + GDP-beta-L-fucose => alpha-L-fucosyl-(1->2)- beta-D-galactosyl-(1->3)-N-acetyl-beta-D-glucosaminyl-(1->3)-beta-D-galactosyl-(1->4)-beta-D-glucosyl-(1<->1')-N-acylsphing-4-enine + GDP + H(+) [RHEA:32175] PMID:11368156, PMID:14967068
  a ganglioside GD1b + GDP-beta-L-fucose => a ganglioside Fuc-GD1b + GDP + H(+) [RHEA:48324] PMID:11368156, PMID:14967068
  a ganglioside GM1 (d18:1(4E)) + GDP-beta-L-fucose => a ganglioside Fuc-GM1 (d18:1(4E)) + GDP + H(+) [RHEA:42040]
  a globoside GalGb4Cer (d18:1(4E)) + GDP-beta-L-fucose => a globoside Globo-H (d18:1(4E)) + GDP + H(+) [RHEA:42044]
  a lactoside III(4)-a-Fuc-Lc4Cer + GDP-beta-L-fucose => a lactoside IV(2),III(4)-a-[Fuc]2-Lc4Cer + GDP + H(+) [RHEA:62616] PMID:11368156
  beta-D-galactosyl-(1->3)-N-acetyl-D-galactosamine + GDP-beta-L-fucose => alpha-L-fucosyl-(1->2)-beta-D-galactosyl-(1->3)-N-acetyl-D-galactosamine + GDP + H(+) [RHEA:62964]
  Location: Golgi apparatus, Golgi stack membrane; Single-pass type II membrane protein
  Evidence for the pathway: experimental (PMID:11323419)
